Organism: Homo sapiens

Complexes listed under this subunit:
- [this subunit] x2 [PDB; PDB:6vlt, PDB:1og5, PDB:4nz2, PDB:1og2]

Subunit: CYP2C9